Swainston2016 - Reconstruction of human metabolic network (Recon 2.2) (BioModels MODEL1603150001): Limonene and pinene degradation
Organism: Homo sapiens
9 reactions and 16 genes.

1. cis-2-Methyl-5-isopropylhexa-2,5-dienoyl-CoA hydro-lyase (m), EC 4.2.1.17
   H2O + cis-2-Methyl-5-isopropylhexa-2,5-dienoyl-CoA ⇌ 3-Hydroxy-2,6-dimethyl-5-methylene-heptanoyl-CoA  (mitochondrion)
   Genes: (HADHA and HADHB) or AUH

2. trans-2-Methyl-5-isopropylhexa-2,5-dienoyl-CoA hydro-lyase (m), EC 4.2.1.17
   H2O + trans-2-Methyl-5-isopropylhexa-2,5-dienoyl-CoA ⇌ 3-Hydroxy-2,6-dimethyl-5-methylene-heptanoyl-CoA  (mitochondrion)
   Genes: (HADHA and HADHB) or AUH

3. cis-2-Methyl-5-isopropylhexa-2,5-dienoyl-CoA hydro-lyase (x), EC 4.2.1.17
   H2O + cis-2-Methyl-5-isopropylhexa-2,5-dienoyl-CoA ⇌ 3-Hydroxy-2,6-dimethyl-5-methylene-heptanoyl-CoA  (peroxisome)
   Genes: ECH1 or EHHADH

4. trans-2-Methyl-5-isopropylhexa-2,5-dienoyl-CoA hydro-lyase (x), EC 4.2.1.17
   H2O + trans-2-Methyl-5-isopropylhexa-2,5-dienoyl-CoA ⇌ 3-Hydroxy-2,6-dimethyl-5-methylene-heptanoyl-CoA  (peroxisome)
   Genes: ECH1 or EHHADH

5. cytochrome P450 2C9, EC 1.14.14.1
   dioxygen + H+ + NADPH(4-) + limonene → H2O + NADP(3-) + (-)-trans-carveol  (cytoplasm)
   Genes: (CYP2C19 and POR) or (CYP7B1 and POR)
   Evidence: PMID 11950794, 11996015
   Note: assumed to take place on outer membrane NJ

6. cytochrome P450 2C9, EC 1.14.14.1
   dioxygen + H+ + NADPH(4-) + limonene → H2O + NADP(3-) + perillyl alcohol  (cytoplasm)
   Genes: (CYP2C19 and POR) or (CYP7B1 and POR)
   Evidence: PMID 11950794, 11996015
   Note: assumed to take place on outer membrane NJ

7. cytochrome P450 2C9, EC 1.14.14.1
   dioxygen + H+ + NADPH(4-) + (+)-alpha-pinene → H2O + NADP(3-) + alpha-pinene oxide  (cytoplasm)
   Genes: (CYP2C19 and POR) or (CYP7B1 and POR)
   Evidence: PMID 11950794, 11996015
   Note: assumed to take place on outer membrane NJ

8. Perillyl aldehyde:NAD+ oxidoreductase, EC 1.2.1.36
   H2O + NAD(1-) + perillyl aldehyde → 2 H+ + NADH(2-) + perillic acid  (cytoplasm)
   Genes: ALDH1A2 or ALDH1A1 or ALDH3A2 or ALDH9A1 or ALDH7A1

9. Perillyl aldehyde:NAD+ oxidoreductase (m), EC 1.5.1.12
   H2O + NAD(1-) + perillyl aldehyde → 2 H+ + NADH(2-) + perillic acid  (mitochondrion)
   Genes: ALDH2 or ALDH4A1 or ALDH1B1

Genes: HADHA, HADHB, AUH, ECH1, EHHADH, CYP2C19, POR, CYP7B1, ALDH1A2, ALDH1A1, ALDH3A2, ALDH9A1, ALDH7A1, ALDH2, ALDH4A1, ALDH1B1